Cnpy4 (MGI:MGI:1913705)
GO-CAM causal activity model. Organism: Mus musculus.

Annotated activities:
- Cnpy4 acts causally upstream of or within regulation of protein localization [PMID 16338228]
- Cnpy4 has signaling receptor binding; input Tlr4 [PMID 16338228]
Other statements:
- Cnpy4 has no recorded location [GO_REF:0000015]